MNXR135270: 11beta-Hydroxyprogesterone,hydrogen-donor:oxygen oxidoreductase (21-hydroxylating)

Reaction: AH2 (MNXM1102421) + 11beta-hydroxyprogesterone (MNXM1369116) + O2 (MNXM735438) = A (MNXM35) + corticosterone (MNXM730568) + H2O (WATER)
Not balanced or not checked.
Compounds:
- AH2 (MNXM1102421; seedM:cpd11610)
- 11beta-hydroxyprogesterone (MNXM1369116; chebi:28247), C21H30O3, charge 0, SMILES CC(=O)[C@H]1CC[C@H]2[C@@H]3CCC4=CC(=O)CC[C@]4(C)[C@H]3[C@@H](O)C[C@]12C
- O2 (MNXM735438; chebi:15379), O2, charge 0, SMILES O=O
- A (MNXM35; chebi:13193), H4*, charge 0, SMILES [H][*]([H])([H])[H]
- corticosterone (MNXM730568; chebi:16827), C21H30O4, charge 0, SMILES C[C@]12C[C@H](O)[C@H]3[C@@H](CCC4=CC(=O)CC[C@@]43C)[C@@H]1CC[C@@H]2C(=O)CO
- H2O (WATER; mnx:WATER), H2O, charge 0, SMILES [H]O[H]
EC numbers: 1.14.99.10 (Transferred entry: 1.14.14.16)

The same reaction in each source database:
- ModelSEED rxn06505 (11beta-Hydroxyprogesterone,hydrogen-donor:oxygen oxidoreductase (21-hydroxylating); (21-hydroxylating); 11beta-Hydroxyprogesterone,hydrogen-donor:oxygen oxidoreductase; R03849): O2 + 11beta-Hydroxyprogesterone + AH2 = H2O + Corticosterone + A
